MNXR202326: reaction in the MetaNetX namespace

Reaction: 10,11-epoxy-12-hydroxy-(14Z,17Z)-eicosadienoate (MNXM1378795) = 12-hydroperoxy-(10E,14Z,17Z)-eicosatrienoate (MNXM1378800)
Mass and charge balanced.

The same reaction in each source database:
- Rhea 75707: 12-hydroperoxy-(10E,14Z,17Z)-eicosatrienoate = 10,11-epoxy-12-hydroxy-(14Z,17Z)-eicosadienoate
